Organism: Rippkaea orientalis (strain PCC 8801 / RF-1) (Cyanothece sp. (strain PCC 8801))

Sub-pathway: L-isoleucine from 2-oxobutanoate
Step 2 of 4: Ketol-acid reductoisomerase (NADP(+)), gene ilvC (PCC8801_0991), UniProt B7K0S6, EC 1.1.1.86
  (2R)-2,3-dihydroxy-3-methylbutanoate + NADP(+) = (2S)-2-acetolactate + NADPH + H(+) [RHEA:22068]
  (2R,3R)-2,3-dihydroxy-3-methylpentanoate + NADP(+) = (S)-2-ethyl-2-hydroxy-3-oxobutanoate + NADPH + H(+) [RHEA:13493]
  Cofactors: Mg(2+)
  Function: Involved in the biosynthesis of branched-chain amino acids (BCAA). Catalyzes an alkyl-migration followed by a ketol-acid reduction of (S)-2-acetolactate (S2AL) to yield (R)-2,3-dihydroxy-isovalerate. In the isomerase reaction, S2AL is rearranged via a Mg-dependent methyl migration to produce 3-hydroxy-3-methyl-2-ketobutyrate (HMKB). In the reductase reaction, this 2-ketoacid undergoes a metal-dependent reduction by NADPH to yield (R)-2,3-dihydroxy-isovalerate.
  Evidence for the pathway: by sequence model
Step 3 of 4: Dihydroxy-acid dehydratase, gene ilvD (PCC8801_3121), UniProt B7JXB4, EC 4.2.1.9
  (2R)-2,3-dihydroxy-3-methylbutanoate => 3-methyl-2-oxobutanoate + H2O [RHEA:24809]
  (2R,3R)-2,3-dihydroxy-3-methylpentanoate => (S)-3-methyl-2-oxopentanoate + H2O [RHEA:27694]
  Cofactors: [2Fe-2S] cluster, Mg(2+)
  Evidence for the pathway: by sequence model

Pathway: L-isoleucine biosynthesis (amino-acid biosynthesis) in Rippkaea orientalis (strain PCC 8801 / RF-1) (Cyanothece sp. (strain PCC 8801)).
